Regulon: CBO1205 regulon
Organism: Clostridium tetani E88
Source: RegPrecise 3
Regulator type: Transcription factor
Size: 6 genes in 2 operons
Method: comparative genomics reconstruction; positions are relative to the first gene's start codon
Biological process: Multidrug efflux; Macrolides efflux
Regulator family: GntR/Others
Regulator locus tag: CTC01687
Regulog: CBO1205 - Clostridia-1

Regulated operons:
- CTC01688-CBO1205-CTC01686-lp_2743-CTC01684. Site: TATACTTAGTTATATTAGTAACTAACCAAT at -39 (score 6). Genes: CTC01688: hypothetical protein; CBO1205 (CTC01687): Transcriptional regulator, GntR family; CTC01686: hypothetical protein; lp_2743 (CTC01685): ABC-type multidrug transport system, ATPase component; CTC01684: hypothetical protein.
- lp_2744. Site: TATAGTTAGTTATACATGTAACTAACCAAC at -94 (score 6.7). Genes: lp_2744 (CTC01397): ABC-type multidrug transport system, permease component.
